G00144 (cpd30049) in ModelSEED biochemistry

Formed in:
- H2O + G00143 <=> Acetate + G00144 (rxn34310)
Consumed in:
- Palmitoyl-CoA + G00144 <=> CoA + G00145 (rxn34311)